yqhB
Bacillus subtilis 168, DBTBS 4.1

Genes
Genes Synonyms Direction Genome position Function COG ID
yqhB
+ 2561585..2562913 COG1253R

Operon evidence: Genome analysis; upstream and downstream gene are on the opposite strand
Reference: Au N, et al. (2005)

Promoters

Binding factor Regulation Location Absolute position Binding seq.(cis-element) Experimental evidence
LexA Negative ND 2561450..2561473 TCCTCCAAACTTTTGTTCTTTATT Au N, et al. (2005): GS

Terminator

Terminator sequence Absolute position Position from stop codon Free energy [kcal/mol] Downstream of
GCTGTTCAGCTGCTATCTTTCAAGATAAACATGGCAAAGGCATCAACACTCTTTTATTTTAAACCC
  >>>>>>>>>>>>>>>>>>      <<<<<<<<<<<<<<<<<<<<<<
2562926..2562971
13..58
-12.2
yqhB
